Pathway: glycerophospholipid metabolism
Organism: Rhizobium etli (strain ATCC 51251 / DSM 11541 / JCM 21823 / NBRC 15573 / CFN 42)

Class: Membrane lipid metabolism

Member: Glycerol-3-phosphate dehydrogenase [NAD(P)+], gene gpsA (RHE_CH03902), UniProt Q2K3D8, EC 1.1.1.94
  dihydroxyacetone phosphate + NADH + H(+) => sn-glycerol 3-phosphate + NAD(+) [RHEA:11092]
  dihydroxyacetone phosphate + NADPH + H(+) => sn-glycerol 3-phosphate + NADP(+) [RHEA:11096]
  Location: Cytoplasm
  Evidence for the pathway: by sequence model
